Reaction: Glutarate + Succinyl-CoA <=> Glutaryl-CoA + Succinate
KEGG reaction R13035

Equation
Glutarate + Succinyl-CoA <=> Glutaryl-CoA + Succinate

Compounds
- Succinate (C00042, C4H6O4)
- Succinyl-CoA (C00091, C25H40N7O19P3S)
- Glutarate (C00489, C5H8O4)
- Glutaryl-CoA (C00527, C26H42N7O19P3S)

Substrate-product pairs
- Glutarate / Glutaryl-CoA (RC00014)

Pathways
- Lysine degradation (map00310)
- Metabolic pathways (map01100)
- Microbial metabolism in diverse environments (map01120)

Modules
- Lysine degradation, bacteria, L-lysine => glutarate => succinate/acetyl-CoA (M00957)

Enzymes
- (EC 2.8.3.-)

Orthologs
- glutaryl-CoA transferase (gcdG, caiB, K01041)

Comment
- glutaryl-CoA transferase

References
- Hu Y and Cronan JE. alpha-proteobacteria synthesize biotin precursor pimeloyl-ACP using BioZ 3-ketoacyl-ACP synthase and lysine catabolism. Nat Commun 11:5598 (2020) PMID:33154364
